heptadecane biosynthesis

Source: MetaCyc pathway diagram

Identifier: PWY-6622

Processes:
1. stearate + ATP + acyl-carrier protein => diphosphate + a stearoyl-[acp] + AMP
   catalysed by: long-chain-fatty-acid—[acyl-carrier-protein] ligase
2. H+ + a stearoyl-[acp] + NAD(P)H => acyl-carrier protein + octadecanal + NAD(P)+
   catalysed by: acyl-[acp] reductase
3. O2 + octadecanal + 2 NADPH + H+ => H2O + heptadecane + 2 NADP+ + formate
   catalysed by: PMT_1231; aldehyde decarbonylase; R1711
